Organism: Pseudomonas aeruginosa PAO1
Location: Cytoplasmic Membrane
General function: oxidation-reduction process
Specific function: flavin adenine dinucleotide binding, catalytic activity, oxidoreductase activity, acting on CH-OH group of donors, adenyl nucleotide binding

Protein: conserved hypothetical protein (PA1331); also called yegH